Type: chemical
Organism: Homo sapiens

Targets:
- [this chemical] up-regulates NR3C1 by chemical activation. PMID 9489820
- [this chemical] increases the expression of hsa-miR-21-5p (microRNA) by post transcriptional regulation (indirect). PMID 25969534
- [this chemical] up-regulates the quantity of androst-4-ene-3,17-dione (small molecule) as its precursor. PMID 2139411
- [this chemical] up-regulates the quantity of androst-5-ene-3beta,17beta-diol (small molecule) as its precursor. PMID 30943210

Regulator: dehydroepiandrosterone
Identifier: CHEBI:28689